Xenopus axis formation Wnt signaling pathway ( Xenopus axis formation Wnt signaling pathway Diagram )
Source: INOH, through Pathway Commons. Organism: Homo sapiens.
Genes (28): DKK1, DKK2, DKK3, DKK4, KREMEN1, KREMEN2, LRP5, LRP6, WIF1, WNT1, WNT10A, WNT10B, WNT11, WNT16, WNT2, WNT2B, WNT3, WNT3A, WNT4, WNT5A, WNT5B, WNT6, WNT7A, WNT7B, WNT8A, WNT8B, WNT9A, WNT9B
Pathway Commons derived these pairs by rule from the database's reactions. Any PMIDs belong to those reactions, and may not test the pair. Where INOH names a whole class, such as kinases, every member is listed, tested or not.

Relations between its molecules:
- Found in complexes with one another: WIF1, WNT1.
- Found in complexes with one another: WIF1, WNT10A.
- Found in complexes with one another: WIF1, WNT10B.
- Found in complexes with one another: WIF1, WNT11.
- Found in complexes with one another: WIF1, WNT16.
- Found in complexes with one another: WIF1, WNT2.
- Found in complexes with one another: WIF1, WNT2B.
- Found in complexes with one another: WIF1, WNT3.
- Found in complexes with one another: WIF1, WNT3A.
- Found in complexes with one another: WIF1, WNT4.
- Found in complexes with one another: WIF1, WNT5A.
- Found in complexes with one another: WIF1, WNT5B.
- Found in complexes with one another: WIF1, WNT6.
- Found in complexes with one another: WIF1, WNT7A.
- Found in complexes with one another: WIF1, WNT7B.
- Found in complexes with one another: WIF1, WNT8A.
- Found in complexes with one another: WIF1, WNT8B.
- Found in complexes with one another: WIF1, WNT9A.
- Found in complexes with one another: WIF1, WNT9B.
- Found in complexes with one another: DKK1, KREMEN1, LRP5 [PMID 27524201].
- Found in complexes with one another: DKK2, KREMEN1, LRP6 [PMID 27524201].
- Found in complexes with one another: DKK3, KREMEN1, LRP5.
- Found in complexes with one another: DKK4, KREMEN1, LRP5.
- Found in complexes with one another: DKK1, KREMEN2, LRP5.
- Found in complexes with one another: DKK2, KREMEN2, LRP6.
- Found in complexes with one another: DKK3, KREMEN2, LRP6.
- Found in complexes with one another: DKK4, KREMEN2, LRP6.
- Found in complexes with one another: DKK2, LRP5.
- Found in complexes with one another: DKK1, LRP6 [PMID 27524201].